Regulator: ZNF133 (zinc finger protein 133)
Species: Homo sapiens
Database: CollecTRI2
Regulator class: DNA-binding transcription factor
Content: signed links from curated resources and from text mining of abstracts (ExTRI2); counts in brackets are statements of an increase or a decrease

Repressed targets (2):
- L1CAM (L1 cell adhesion molecule): ExTRI2 (0 up, 2 down); PMID 37221223
- S100A4 (S100 calcium binding protein A4): ExTRI2; PMID 12799648
